# References for The Brucella Omp2 Porin (B-Omp2) Family (TC 1.B.64)

Jain, S., S. Kumar, S. Dohre, P. Afley, N. Sengupta, and S.I. Alam. (2014). Identification of a protective protein from stationary-phase exoproteome of Brucella abortus. Pathog Dis 70: 75-83.
Lopes-Rodrigues, M., D. Zanuy, C. Alemán, C. Michaux, and E.A. Perpète. (2019). 3D structure of a porin: molecular modelling in lipid membranes. J Biomol Struct Dyn 37: 3923-3935.
Marquis, H. and T.A. Ficht. (1993). The omp2 gene locus of Brucella abortus encodes two homologous outer membrane proteins with properties characteristic of bacterial porins. Infect. Immun. 61: 3785-3790.
Mobasheri, H., T.A. Ficht, H. Marquis, E.J. Lea, and J.H. Lakey. (1997). Brucella Omp2a and Omp2b porins: single channel measurements and topology prediction. FEMS Microbiol. Lett. 155: 23-30.
Paquet, J.Y., C. Vinals, J. Wouters, J.J. Letesson, and E. Depiereux. (2000). Topology prediction of Brucella abortus Omp2b and Omp2a porins after critical assessment of transmembrane beta strands prediction by several secondary structure prediction methods. J Biomol Struct Dyn 17: 747-757.
Roussel, G., A. Matagne, X. De Bolle, E.A. Perpète, and C. Michaux. (2012). Purification, refolding and characterization of the trimeric Omp2a outer membrane porin from Brucella melitensis. Protein Expr Purif 83: 198-204.